HAL9 (SGD:S000005449)
GO-CAM causal activity model. Organism: Saccharomyces cerevisiae S288C.

Annotated activities:
- HAL9 acts in positive regulation of transcription by RNA polymerase II [mutant phenotype: PMID 11943786]
- HAL9 acts in response to salt stress [mutant phenotype: PMID 9559673]
- HAL9 has sequence-specific DNA binding [high throughput direct assay: PMID 19158363]
- HAL9 has zinc ion binding [automatically integrated combinatorial: PMID 30358795]
Other statements:
- HAL9 (located in mitochondrion) [high throughput direct assay: PMID 14576278]